Pathway figure: Scheme illustrating the mechanism by which WNK4 inhibits BK channels
Paper: WNK4 inhibits Ca2+-activated big-conductance potassium channels (BK) via mitogen-activated protein kinase-dependent pathway. Peng Yue, et al. Biochim Biophys Acta. ;1833(10):2101-2110. PMC3715553, F9
Candidate Homo sapiens genes, from OCR of the figure and alias matching: SGK1, WNK4, MAPK1, MAPK3, MAPK11, MAPK12, MAPK13, MAPK14, MAPK8, MAPK9, MAPK10, CRK, AIMP2, GRAP2, AHSA1, POLDIP2, EPHB2

Caption: A scheme illustrating the mechanism by which WNK4 inhibits BK channels. A dotted line or gray font indicates a diminished signaling.
